Kinetic measurements of one enzymatic reaction
Bos taurus: hydroxyacylglutathione hydrolase (EC 3.1.2.6). Source: Isolation of glyoxalase II from bovine liver mitochondria (PMID 2328024).
  - forward direction; tissue liver; rate law Michaelis-Menten; 20 °C; Vmax 0.001147 mol s^-1 g^-1, concentration(S-Succinylglutathione) 5e-05 to 0.0004 M, Km(S-Succinylglutathione) 0.00025 M
Candida albicans: hydroxyacylglutathione hydrolase (EC 3.1.2.6).
  - forward direction; recombinant; pH 7.2, 25 °C; Km(S-Succinylglutathione) 0.00025 M, kcat/Km(S-Succinylglutathione) 2.7e+05 M^-1 s^-1, kcat 68 s^-1
Rattus norvegicus: hydroxyacylglutathione hydrolase (EC 3.1.2.6), Hagh (O35952). Source: Isolation of glyoxalase II from two different compartments of rat liver mitochondria. Kinetic and immunochemical characterization of the enzymes (PMID 2804125).
  - forward direction; tissue liver; rate law Michaelis-Menten; pH 7.2, 20 °C; Vmax 0.0006817 ± 0.000225 katal g^-1, Km(S-Succinylglutathione) 0.000186 ± 0.000108 M, concentration(S-Succinylglutathione) 5e-05 to 0.0004 M
  - forward direction; tissue liver; rate law Michaelis-Menten; pH 7.2, 20 °C; concentration(S-Succinylglutathione) 5e-05 to 0.0004 M, Km(S-Succinylglutathione) 0.000535 ± 0.000268 M, Vmax 0.001087 ± 0.0001767 katal g^-1
Rattus norvegicus: hydroxyacylglutathione hydrolase (EC 3.1.2.6), Hagh (O35952). Source: Demonstration of glyoxalase II in rat liver mitochondria. Partial purification and occurrence in multiple forms (PMID 3382669).
  - forward direction; tissue liver; rate law Michaelis-Menten; pH 7.2, 20 °C; Vmax 0.002293 ± 0.000443 mol s^-1 g^-1, concentration(S-Succinylglutathione) 5e-05 to 0.0004 M, Km(S-Succinylglutathione) 0.000325 M
  - forward direction; tissue liver; rate law Michaelis-Menten; pH 7.2, 20 °C; Km(S-Succinylglutathione) 0.000373 M, Vmax 0.003415 ± 0.0002998 mol s^-1 g^-1, concentration(S-Succinylglutathione) 5e-05 to 0.0004 M
  - forward direction; tissue liver; rate law Michaelis-Menten; pH 7.2, 20 °C; concentration(S-Succinylglutathione) 5e-05 to 0.0004 M, Km(S-Succinylglutathione) 0.00016 M, Vmax 0.001045 ± 0.0003283 mol s^-1 g^-1

Reaction: H2O + S-Succinylglutathione <-> Succinate + Reduced glutathione (SABIO-RK)
KEGG Reaction: R00499
MetaNetX Reaction: MNXR106557
Rhea Reaction: 16716
MetaCyc Reaction: S-SUCCINYLGLUTATHIONE-HYDROLASE-RXN